DEPTOR (DEP domain containing MTOR-interacting protein)
Signalling relations curated in SPIKE. Organism: Homo sapiens.

Upstream: CREB1 activates (+) DEPTOR by transcription regulation. CREB1 TF target genes [Sherman 2010, PMID 20864035]